SBML model, repository matthiaskoenig/sbmlutils: FigS4-Cright.ode

XPP model
This model was converted from XPP ode format to SBML using sbmlutils-0.1.5a6.
# XPP scripts for supplementary Figure S4C right of # Maex R, Grinevich VP, Grinevich V, Budygin E, Bencherif M, Gutkin B (2014) # Understanding the role a7 nicotinic receptors play in dopamine efflux # in nucleus accumbens. ACS Chemical Neuroscience 5, 1032-1040. # # Activation model of Figure 3B; varying the DC50 of a7 inactivation.
# Output is accumbal dopamine concentration in microM.
# Naming conventions # # V_ = membrane voltage of (neuron or neuron population) # R_ = release of (transmitter) # C_ = concentration of (transmitter) # I_ = membrane current of (channel or receptor) # P_ = presynatic membrane current of (receptor) # tau_ = time-constant of # tmin_ = minimum value of time-constant of # tmax_ = maximum value of time-constant of # inf_ = steady-state value of # act_ = level of activation of (receptor) # des_ = level of desensitisation of (receptor) # w_ = weight of # EC50_ = halfmax concentration of steady-state response # Ktau_ = halfmax concentration of time-constant # stim_ = stimulation by
# glu = glutamate or glu-ergic neuron (population) # dop = dopamine or dopamine-ergic neuron (population) # gab = gaba or gaba-ergic neuron (population) # ach = acetylcholine # nic = nicotine # a7 = alpha7-type nicACh receptor # a4b2 = alpha4-beta2-type nicACh receptor # bas = basal #
# Units # time seconds # concentration microMolar (nanoMolar in printed figures)
# Transfer functions (input-output) # sigmoid f(x) = 1/(1 + exp(-x)) # halfwave rectification hwr(x) = heav(x) * x # clipped at 0 and 1 clip(x) = (1 + (x-1) * (heav (1-x))) * heav(x) # Hill equation # Hill(x,K,n) = 1 / (1 + (K/x)^n) Hill(x,K,n) = x^n / (x^n + K^n) # competitive Hill ---THIS IS NEW and allows for competitive inhibition between up to three compounds --- compHill(x,y,z,wx,wy,wz,Kx,Ky,Kz,n) = \ (wx * x^n/(x^n + Kx^n * (1 + (y/Ky)^n + (z/Kz)^n))) + \ (wy * y^n/(y^n + Ky^n * (1 + (x/Kx)^n + (z/Kz)^n))) + \ (wz * z^n/(z^n + Kz^n * (1 + (x/Kx)^n + (y/Ky)^n))) # rectangular pulse rect_pulse(t,from,to,amp) = amp * (heav (t-from) - heav (t-to))
# THE MODEL (some of this code is based on Graupner & Gutkin)
# We now have two neuron populations sharing inputs from # glu neurons (mostly a7-driven) and through a4b2 receptors. # The parameter coefficients r and s specify the balance # between these inputs.
par s=0,r=0.7
# the dynamics of the dopaminergic neuron population V_dop
V_dop' = (-V_dop - I_gab + hwr (I_basDop + s*I_glu + r*I_b2)) / tau_Vdop
par tau_Vdop=0.02,I_basDop=0.1 aux aux_hwr=hwr (I_basDop + s*I_glu + r*I_b2)
# the dynamics of the gaba-ergic neuron population V_gab
V_gab' = (-V_gab + hwr ((1-s)*I_glu + (1-r)*I_b2)) / tau_Vgab
par tau_Vgab=0.02
# the (stationary) glutamatergic input I_glu to dopamine (and GABA) neurons
I_glu = w_glu * clip (V_glu + P_glu)
par w_glu=1,V_glu=0.1
# the (varying) gaba-ergic input I_gab to dopamine neurons
I_gab = w_gab * clip (V_gab + I_basGab)
aux auxI_gab=I_gab par w_gab=1.5 par I_basGab=-0.05 aux auxI_gab=I_gab
# the presynaptic facilitation of glu input to dopamine (and GABA) neurons
P_glu = P_a7
# the dynamics of presynaptic a7 receptors (same single variable for # glu inputs to dopamine cells in VTA and medium spiny neurons in striatum)
P_a7 = act_a7 * (1 - des_a7) aux auxP_a7=P_a7 aux auxact_a7=act_a7 aux auxsen_a7=1-des_a7
# /* activation of alpha7 */
act_a7' = (- act_a7 + inf_actA7) / tau_actA7
inf_actA7 = compHill(C_ach, C_nic, C_agA7, \ 1, w_actNicA7, w_actAgA7, \ EC50_A7ach, EC50_A7nic, EC50_A7ag, Hill_actA7)
par EC50_A7=80 par EC50_A7ach=68 par EC50_A7nic=13 par Hill_actA7=1.73 par EC50_A7ag=0.03 par w_actNicA7=0.8 par w_actAgA7=0.3 par tau_actA7=0.005
# /* desensitisation of alpha7 */
des_a7' = (- des_a7 + inf_desA7) / tau_desA7
inf_desA7 = compHill( 0, C_nic, C_agA7, \ 1, 1, 1, \ 1, IC50_A7nic, IC50_A7ag, Hill_desA7)
par IC50_A7nic=1.3 par Hill_desA7=2
# THIS IS THE PARAMETER VARIED IN THE FIGURE par IC50_A7ag=0.002 # par IC50_A7ag=0.004 # par IC50_A7ag=0.01 # par IC50_A7ag=0.02 # par IC50_A7ag=0.1
tau_desA7 = tmin_desA7 + \ tmax_desA7 * (1 - inf_desA7) aux aux_tdA7=tau_desA7
par tmin_desA7=0.05 par tmax_desA7=120
# the dynamics of somatic a4b2 receptors on the soma/dendrite of dopamine neurons
I_b2 = act_b2 * (1 - des_b2)
aux auxI_b2=I_b2 aux auxact_b2=act_b2 aux auxsen_b2=1-des_b2
# /* activation of alpha4beta2 */
act_b2' = (- act_b2 + inf_actB2) / tau_actB2
inf_actB2 = compHill(C_ach, C_nic, C_agB2, \ 1, w_actNicB2, w_actAgB2, \ EC50_B2ach, EC50_B2nic, EC50_B2ag, Hill_actB2)
par EC50_actB2=30 par EC50_B2ach=30 par EC50_B2ag=30 par EC50_B2nic=0.23 par Hill_actB2=1.05 par w_actNicB2=2 par w_actAgB2=1 par tau_actB2=0.005
# /* desensitisation */
des_b2' = (- des_b2 + inf_desB2) / tau_desB2
inf_desB2 = Hill (C_nic + C_agB2, EC50_desB2, Hill_desB2)
tau_desB2 = tmin_desB2 + \ tmax_desB2 * Hill (Ktau_desB2, C_nic + C_agB2, Htau_desB2)
aux aux_tdB2=tau_desB2
par EC50_desB2=0.061 par Hill_desB2=0.5 par tmin_desB2=0.5 par tmax_desB2=600 par Ktau_desB2=0.11 par Htau_desB2=3
# the dynamics of dopamine release AND RE-UPTAKE # This is a bit complicated because for a fair comparison, all dopamine levels # are normalized to the same fixed baseline (about 50 nanoMolar). Hence we assume # that homeostatic mechanisms are at work that keep the baseline fixed under variable # parameter conditions (mostly varying cholinergic tones).
R_dop' = (C_basDop * (1 + (V_dop-ss_Vdop) / ss_Vdop) - R_dop) / tau_Rdop - R_dop * Vmax_Rdop / (R_dop + EC50_Rdop)
par tau_Rdop=0.2,P_a7bas=0.01 par C_basDop=0.1 # the following values are from Chen and Budygin 2007 par Vmax_Rdop=1.3 par EC50_Rdop=0.2
# the physiological (ach) and pharmacological (nic, specific a7 and a4b2 agonists) stimuli
# /* acetylcoline */ par C_ach=0
# /* nicotine */ stim_nic = bas_nic + rect_pulse (t, 66, 67, dose_Nic)
par dose_nic=1
# we now simulate an alpha function as a second-order ode # the alpha-function is area normalized # to calculate its peak, take amplitude and divide by 10*e
C_nic_nic' = (-C_nic_nic + stim_nic)/tau1_nic C_nic' = (-C_nic + C_nic_nic)/tau2_nic
par tau1_nic=10,tau2_nic=10,bas_nic=0
# /* alpha7 agonist */
stim_a7 = rect_pulse (t, 36, 37, dose_Aga7)
par dose_Aga7=0.5
C_agA7A7' = (-C_agA7A7 + stim_a7) / tau1_agA7 C_agA7' = (-C_agA7 + C_agA7A7) / tau2_agA7
par tau1_agA7=10,tau2_agA7=100
# /* alpha4 beta2 agonist */
stim_b2 = rect_pulse (t, 60, 61, 0) C_agB2' = (-C_agB2 + stim_b2) / tau_agB2
par tau_agB2=10
# /* calculating the steady-states (in reverse order) */ ss_Ib2 = compHill( C_ach, 0, 0, \ 1, w_actNicB2, w_actAgB2, \ EC50_B2ach, EC50_B2nic, EC50_B2ag, Hill_actB2) ss_Pa7 = compHill( C_ach, 0, 0, \ 1, w_actNicA7, w_actAgA7, \ EC50_A7ach, EC50_A7nic, EC50_A7ag, Hill_actA7) ss_Pglu = ss_Pa7 ss_Iglu = w_glu * clip (V_glu + ss_Pglu) ss_Vgab = hwr ((1-s)*ss_Iglu + (1-r)*ss_Ib2) ss_Igab = w_gab * clip (ss_Vgab + I_basGab) ss_Vdop = - ss_Igab + hwr (I_basDop + s*ss_Iglu + r*ss_Ib2) # aux auxss_Vdop=ss_Vdop
# the initial conditions act_a7(0)=0 des_a7(0)=0 act_b2(0)=0 des_b2(0)=0 V_dop(0)=0 V_gab(0)=0 C_nic(0)=bas_nic C_nic_nic(0)=bas_nic
# the numerical parameters @ MAXSTOR=500000 @ BOUNDS=1e+8 @ DT=0.005 @ TOTAL=150 @ xlo=20 @ xhi=120 @ ylo=0 @ yhi=0.12 @ METHOD=rk @ NJMP=20 @ YP=r_dop done
This file has been produced by sbmlutils.
Copyright © 2017 Matthias Koenig
Redistribution and use of any part of this model, with or without modification, are permitted provided that the following conditions are met:
Redistributions of this SBML file must retain the above copyright notice, this list of conditions and the following disclaimer.
Redistributions in a different form must reproduce the above copyright notice, this list of conditions and the following disclaimer in the documentation and/or other materials provided with the distribution.


Rules and equations
- d(v_dop)/dt = (-v_dop - i_gab + hwr(i_basdop + s * i_glu + r * i_b2)) / tau_vdop
- d(v_gab)/dt = (-v_gab + hwr((1 - s) * i_glu + (1 - r) * i_b2)) / tau_vgab
- d(act_a7)/dt = (-act_a7 + inf_acta7) / tau_acta7
- d(des_a7)/dt = (-des_a7 + inf_desa7) / tau_desa7
- d(act_b2)/dt = (-act_b2 + inf_actb2) / tau_actb2
- d(des_b2)/dt = (-des_b2 + inf_desb2) / tau_desb2
- d(r_dop)/dt = (c_basdop * (1 + (v_dop - ss_vdop) / ss_vdop) - r_dop) / tau_rdop - r_dop * vmax_rdop / (r_dop + ec50_rdop)
- d(c_nic_nic)/dt = (-c_nic_nic + stim_nic) / tau1_nic
- d(c_nic)/dt = (-c_nic + c_nic_nic) / tau2_nic
- d(c_aga7a7)/dt = (-c_aga7a7 + stim_a7) / tau1_aga7
- d(c_aga7)/dt = (-c_aga7 + c_aga7a7) / tau2_aga7
- d(c_agb2)/dt = (-c_agb2 + stim_b2) / tau_agb2
- aux_hwr = hwr(i_basdop + s * i_glu + r * i_b2)
- i_glu = w_glu * clip(v_glu + p_glu)
- i_gab = w_gab * clip(v_gab + i_basgab)
- auxi_gab = i_gab
- p_glu = p_a7
- p_a7 = act_a7 * (1 - des_a7)
- auxp_a7 = p_a7
- auxact_a7 = act_a7
- auxsen_a7 = 1 - des_a7
- inf_acta7 = comphill(c_ach, c_nic, c_aga7, 1, w_actnica7, w_actaga7, ec50_a7ach, ec50_a7nic, ec50_a7ag, hill_acta7)
- inf_desa7 = comphill(0, c_nic, c_aga7, 1, 1, 1, 1, ic50_a7nic, ic50_a7ag, hill_desa7)
- tau_desa7 = tmin_desa7 + tmax_desa7 * (1 - inf_desa7)
- aux_tda7 = tau_desa7
- i_b2 = act_b2 * (1 - des_b2)
- auxi_b2 = i_b2
- auxact_b2 = act_b2
- auxsen_b2 = 1 - des_b2
- inf_actb2 = comphill(c_ach, c_nic, c_agb2, 1, w_actnicb2, w_actagb2, ec50_b2ach, ec50_b2nic, ec50_b2ag, hill_actb2)
- inf_desb2 = hill(c_nic + c_agb2, ec50_desb2, hill_desb2)
- tau_desb2 = tmin_desb2 + tmax_desb2 * hill(ktau_desb2, c_nic + c_agb2, htau_desb2)
- aux_tdb2 = tau_desb2
- stim_nic = bas_nic + rect_pulse(t, 66, 67, dose_nic)
- stim_a7 = rect_pulse(t, 36, 37, dose_aga7)
- stim_b2 = rect_pulse(t, 60, 61, 0)
- ss_ib2 = comphill(c_ach, 0, 0, 1, w_actnicb2, w_actagb2, ec50_b2ach, ec50_b2nic, ec50_b2ag, hill_actb2)
- ss_pa7 = comphill(c_ach, 0, 0, 1, w_actnica7, w_actaga7, ec50_a7ach, ec50_a7nic, ec50_a7ag, hill_acta7)
- ss_pglu = ss_pa7
- ss_iglu = w_glu * clip(v_glu + ss_pglu)
- ss_vgab = hwr((1 - s) * ss_iglu + (1 - r) * ss_ib2)
- ss_igab = w_gab * clip(ss_vgab + i_basgab)
- ss_vdop = -ss_igab + hwr(i_basdop + s * ss_iglu + r * ss_ib2)
- t = time

Functions
- max(x, y) = {x if x > y; otherwise y}
- min(x, y) = {x if x < y; otherwise y}
- heav(x) = {0 if x < 0; 0.5 if x = 0; 1 if x > 0; otherwise 0}
- mod(x, y) = {x - y * ceiling(x / y) if x < 0 xor y < 0; otherwise x - y * floor(x / y)}
- f(x) = 1 / (1 + exp(-x))
- hwr(x) = heav(x) * x
- clip(x) = (1 + (x - 1) * heav(1 - x)) * heav(x)
- hill(x, k, n) = x^n / (x^n + k^n)
- comphill(x, y, z, wx, wy, wz, kx, ky, kz, n) = wx * x^n / (x^n + kx^n * (1 + (y / ky)^n + (z / kz)^n)) + wy * y^n / (y^n + ky^n * (1 + (x / kx)^n + (z / kz)^n)) + wz * z^n / (z^n + kz^n * (1 + (x / kx)^n + (y / ky)^n))
- rect_pulse(t, from, to, amp) = amp * (heav(t - from) - heav(t - to))

Parameters
s = 0; r = 0.7; tau_vdop = 0.02; i_basdop = 0.1; tau_vgab = 0.02; w_glu = 1; v_glu = 0.1; w_gab = 1.5; i_basgab = -0.05; ec50_a7 = 80; ec50_a7ach = 68; ec50_a7nic = 13
hill_acta7 = 1.73; ec50_a7ag = 0.03; w_actnica7 = 0.8; w_actaga7 = 0.3; tau_acta7 = 0.005; ic50_a7nic = 1.3; hill_desa7 = 2; ic50_a7ag = 0.002; tmin_desa7 = 0.05; tmax_desa7 = 120; ec50_actb2 = 30; ec50_b2ach = 30
ec50_b2ag = 30; ec50_b2nic = 0.23; hill_actb2 = 1.05; w_actnicb2 = 2; w_actagb2 = 1; tau_actb2 = 0.005; ec50_desb2 = 0.061; hill_desb2 = 0.5; tmin_desb2 = 0.5; tmax_desb2 = 600; ktau_desb2 = 0.11; htau_desb2 = 3
tau_rdop = 0.2; p_a7bas = 0.01; c_basdop = 0.1; vmax_rdop = 1.3; ec50_rdop = 0.2; c_ach = 0; dose_nic = 1; tau1_nic = 10; tau2_nic = 10; bas_nic = 0; dose_aga7 = 0.5; tau1_aga7 = 10
tau2_aga7 = 100; tau_agb2 = 10; act_a7 = 0; des_a7 = 0; act_b2 = 0; des_b2 = 0; v_dop = 0; v_gab = 0; c_nic = 0; c_nic_nic = 0; r_dop = 0; c_aga7a7 = 0
c_aga7 = 0; c_agb2 = 0

Initial assignments
- c_nic = bas_nic
- c_nic_nic = bas_nic